MNXR131934: angiotensin-converting enzyme 2

Reaction: (7-Methoxycoumarin-4-yl)acetyl-Ala-Pro (MNXM165308) + N6-(2,4-Dinitrophenyl)-L-Lys (MNXM168652) = (7-Methoxycoumarin-4-yl)acetyl-Ala-Pro-Lys-(2,4-dinitrophenyl) (MNXM165309) + H2O (WATER)
Not balanced or not checked.
Compounds:
- (7-Methoxycoumarin-4-yl)acetyl-Ala-Pro (MNXM165308; sabiorkM:28678)
- N6-(2,4-Dinitrophenyl)-L-Lys (MNXM168652; sabiorkM:28677)
- (7-Methoxycoumarin-4-yl)acetyl-Ala-Pro-Lys-(2,4-dinitrophenyl) (MNXM165309; sabiorkM:28679)
- H2O (WATER; mnx:WATER), H2O, charge 0, SMILES [H]O[H]
EC numbers: 3.4.17.23 (angiotensin-converting enzyme 2)

The same reaction in each source database:
- SABIO-RK 13311: H2O + (7-Methoxycoumarin-4-yl)acetyl-Ala-Pro-Lys-(2,4-dinitrophenyl) = N6-(2,4-Dinitrophenyl)-L-Lys + (7-Methoxycoumarin-4-yl)acetyl-Ala-Pro
